hsa-miR-1-5p
Mus musculus, miRTarBase

Content: experimentally tested microRNA to target interactions; genes are those of the organism named

Weak evidence from HITS-CLIP聽, PMID 24038734 (1):
- Ankrd69 (ankyrin repeat domain 69)
